Pathway figure: NFKB-Mediated Inflammation in the Pathogenesis of Intracranial Aneurysm and Subarachnoid Hemorrhage. Does Autophagy Play a Role?
Paper: NF-κB-Mediated Inflammation in the Pathogenesis of Intracranial Aneurysm and Subarachnoid Hemorrhage. Does Autophagy Play a Role?. Elzbieta Pawlowska, et al. Int J Mol Sci. 2018 Apr;19(4):1245. PMC5979412, F3
Text mining of the figure suggests these Homo sapiens genes: RELB, RELA, MTOR
Text mining of the figure suggests these Mus musculus genes: Relb, Rela, Mtor

Caption: NF-κB (nuclear factor kappa-light-chain-enhancer of activated B cells) can be activated in a canonical (left) or non-canonical (right) pathway to stimulate or repress the expression of genes involved in the regulation of cellular response to stress, immune response, and inflammation. Either pathway is initiated by a ligand bound by its receptor. Some autophagy proteins can be related to both pathways, as discussed in . This figure is a simplified representation only and does not contain many important details. IKB (nuclear factor of kappa light polypeptide gene enhancer in B cells inhibitor); IKK: IκB kinase; mTOR: mammalian target of rapamycin; NIK: NF-κB-inducing kinase; TNFR: tumor necrosis factor receptor; ROS: reactive oxygen species. Subunits of NF-κB are shaded with the same, light fiolet color. Sharp arrows represent stimulation/induction, while blunt arrows: inhibition/downregulation, dashed oval: the nucleus.
